MNXR120355: reaction in the MetaNetX namespace

Reaction: 20-dihydrorosamicin + H(+) + O2 + NADPH = NADP(+) + rosamicin + 2 H2O
Mass and charge balanced.
Compounds:
- 20-dihydrorosamicin (MNXM147748; metacycM:CPD-18074), C31H54NO9, charge 1, SMILES CC[C@H]1OC(=O)C[C@@H](O)[C@H](C)[C@@H](O[C@H]2O[C@H](C)C[C@H]([NH+](C)C)[C@H]2O)[C@@H](CCO)C[C@@H](C)C(=O)/C=C/C2(C)OC2[C@@H]1C
- H(+) (MNXM1; mnx:PROTON), H, charge 1, SMILES [H+]
- O2 (MNXM735438; chebi:15379), O2, charge 0, SMILES O=O
- NADPH (MNXM738702; chebi:57783), C21H26N7O17P3, charge -4, SMILES NC(=O)C1=CN([C@@H]2O[C@H](COP(=O)([O-])OP(=O)([O-])OC[C@H]3O[C@@H](N4C=NC5=C4N=CN=C5N)[C@H](OP(=O)([O-])[O-])[C@@H]3O)[C@@H](O)[C@H]2O)C=CC1
- NADP(+) (MNXM5; chebi:58349), C21H25N7O17P3, charge -3, SMILES NC(=O)C1=CC=C[N+]([C@@H]2O[C@H](COP(=O)([O-])OP(=O)([O-])OC[C@H]3O[C@@H](N4C=NC5=C4N=CN=C5N)[C@H](OP(=O)([O-])[O-])[C@@H]3O)[C@@H](O)[C@H]2O)=C1
- rosamicin (MNXM81106; metacycM:CPD-18070), C31H52NO9, charge 1, SMILES CC[C@H]1OC(=O)C[C@@H](O)[C@H](C)[C@@H](O[C@H]2O[C@H](C)C[C@H]([NH+](C)C)[C@H]2O)[C@@H](CC=O)C[C@@H](C)C(=O)/C=C/C2(C)OC2[C@@H]1C
- H2O (WATER; mnx:WATER), H2O, charge 0, SMILES [H]O[H]
EC numbers: 1.14.13

The same reaction in each source database:
- MetaCyc RXN-16755: 20-dihydrorosamicin + dioxygen + NADPH + H+ => rosamicin + NADP+ + 2 H2O
- ModelSEED rxn47272: NADPH + O2 + H+ + 20-dihydrorosamicin = 2 H2O + NADP + rosamicin
